Organism: Burkholderia orbicola (strain AU 1054)

Sub-pathway: 7,8-dihydroneopterin triphosphate from GTP
Step 1 of 1: GTP cyclohydrolase FolE2 1, gene folE2-1 (Bcen_3035), UniProt Q1BR24, EC 3.5.4.16
  GTP + H2O = 7,8-dihydroneopterin 3'-triphosphate + formate + H(+) [RHEA:17473]
  Evidence for the pathway: by sequence model
Step 1 of 1: GTP cyclohydrolase FolE2 2, gene folE2-2 (Bcen_4485), UniProt Q1BLY8, EC 3.5.4.16
  GTP + H2O = 7,8-dihydroneopterin 3'-triphosphate + formate + H(+) [RHEA:17473]
  Evidence for the pathway: by sequence model

Pathway: 7,8-dihydroneopterin triphosphate biosynthesis (cofactor biosynthesis) in Burkholderia orbicola (strain AU 1054).
